elbB, isoprenoid biosynthesis protein with amidotransferase-like domain (Escherichia coli K-12)
============================================================

Lipid-related gene in the LIPID MAPS Proteome Database (LMP007605). Gene ID 947903. UniProt P0ABU5.

Synonyms: ECK3198; JW3176; elb2; yhbL; yzzB
Summary: Variously called C56 peptidase family, PfpI/HchA peptidase/chaperone family, DJ-1/PARK7 superfamily. [More information is available at EcoGene: EG11383]. The ElbB protein cross-reacts with an antibody prepared against a peptide of the 2.2 region of sigma 70 and sigma 32 and was therefore originally named sigma cross-reacting protein 27A (SCRP-27A) . elbB was identified in a mutant screen designed to identify genes involved in the biosynthesis of isopentenyl diphosphate, a precursor of isoprenoids . [More information is available at EcoCyc: EG11383].
Function: May be involved in the early steps of isoprenoid biosynthesis.
Similarity: Belongs to the ES1 family. {ECO:0000305}.
GO process: isoprenoid biosynthetic process (IMP); positive regulation of isoprenoid metabolic process (IMP)
Domains: Class I glutamine amidotransferase-like; Elb2; ThiJ/PfpI